3-oxoadipic acid
Oryzias latipes, Comparative Toxicogenomics Database, MeSH C027316

Effects on cell and tissue processes:
- [bisphenol A affects carboxylic acid metabolic process] which results in decreased abundance of 3-oxoadipic acid, in Ovary (PMID 37581432)
